MNXR155419: reaction in the MetaNetX namespace

Reaction: 26-Hydroxycholest-4-en-3-one (MNXM1093097) + NAD(+) (MNXM8) = 26-Oxocholest-4-en-3-one (MNXM1093472) + NADH (MNXM10)
Not balanced or not checked.
Compounds:
- 26-Hydroxycholest-4-en-3-one (MNXM1093097; biggM:hchol)
- NAD(+) (MNXM8; chebi:57540), C21H26N7O14P2, charge -1, SMILES NC(=O)C1=CC=C[N+]([C@@H]2O[C@H](COP(=O)([O-])OP(=O)([O-])OC[C@H]3O[C@@H](N4C=NC5=C4N=CN=C5N)[C@H](O)[C@@H]3O)[C@@H](O)[C@H]2O)=C1
- 26-Oxocholest-4-en-3-one (MNXM1093472; biggM:ochol)
- NADH (MNXM10; chebi:57945), C21H27N7O14P2, charge -2, SMILES NC(=O)C1=CN([C@@H]2O[C@H](COP(=O)([O-])OP(=O)([O-])OC[C@H]3O[C@@H](N4C=NC5=C4N=CN=C5N)[C@H](O)[C@@H]3O)[C@@H](O)[C@H]2O)C=CC1

The same reaction in each source database:
- BiGG CYP2: H+ + Nicotinamide adenine dinucleotide - reduced + 26-Oxocholest-4-en-3-one = Nicotinamide adenine dinucleotide + 26-Hydroxycholest-4-en-3-one
